1-deoxy-D-xylulose(in) = 1-deoxy-D-xylulose(out)
Rhea reaction RHEA:28446

Left side:
- 1-deoxy-D-xylulose (inside): CHEBI:28354; formula C5H10O4, charge 0; SMILES CC(=O)[C@@H](O)[C@H](O)CO
Right side:
- 1-deoxy-D-xylulose (outside): CHEBI:28354; formula C5H10O4, charge 0; SMILES CC(=O)[C@@H](O)[C@H](O)CO
Reaction SMILES (left to right): CC(=O)[C@@H](O)[C@H](O)CO>>CC(=O)[C@@H](O)[C@H](O)CO
Status: approved, transport across a membrane, chemically balanced.
Cross-references: EcoCyc TRANS-RXN0-448; MetaCyc TRANS-RXN0-448
